Fatty acid biosynthesis      (hexadecanoic acid; c16:0) in Acinetobacter baumannii AYE
Subsystem of iCN718, a genome-scale metabolic model of Acinetobacter baumannii AYE. It holds 1 reaction and 8 genes.

1. HEXACP
   Acetyl-ACP + 7 Malonyl-[acyl-carrier protein] + 14 NADPH -> 7 Acyl carrier protein + 7 CO2 + Hexanoyl acyl carrier protein + 14 NADP+  (cytosol)
   Genes: ABAYE_RS07935 or ABAYE_RS08850 or ABAYE_RS11380 or (ABAYE_RS14915 and ABAYE_RS16180 and ABAYE_RS14690 and ABAYE_RS12850 and ABAYE_RS08270)